Organism: Arabidopsis thaliana
Source: PlantGSEA

Genes (177):
PAP3, STH, SOT12, COPT5, AT1G50660, AT1G10090, AT5G37980, AT5G57345, SLP2, AO, CHX20, AT2G38870, COR15B, AT4G30830, CYP702A3, NdhS, AT2G23120, AT5G35480, RTFL17, GPX1, AKN2, AT3G62040, MAP65-8, AT4G16490, OEP16-1,
COR314-TM2, ACR4, AT5G11420, AT5G43020, CBF4, AT1G55690, COL3, AT4G22520, APS3, COR47, UGT72B3, AT4G04340, AT3G01060, LTI78, SAT32, AT4G15450, AT1G65490, AT3G09540, AT2G40460, SOT16, PGIP2, SERAT1;1, AT3G28220, AT1G25275, LIP1,
G3Pp4, SPP2, AT2G46640, AT1G56045, WSD1, AT4G38660, AT4G23500, RAB18, AT3G14200, KAT1, ADS1, COR413-PM1, TRANS11, AT1G21790, AT3G28270, COL1, SQS2, FRO3, MOR1, PIP2;5, AT4G32420, ARR7, PSBQ-2, AT2G34620, ORG1,
LHCB4.2, AT3G45260, ER, ADT5, AT4G10910, AT5G59080, TCP4, AT5G07030, CYP83A1, FMO GS-OX4, AT3G01210, AT1G51400, AT4G12000, AT1G52190, AT1G52660, AS1, AT4G30170, AT5G53900, AT2G16990, NPC2, KIN2, AT4G32190, AT1G71140, AT4G21215, ERD4,
AT5G57887, MRU1, G6PD1, GSTU5, AT4G26540, AT2G43630, SVP, PME44, AT1G78070, AT5G42825, RPL, 4CL8, AT5G15050, AT3G10720, AT3G50270, ASPG1, EXO, CaS, AT5G44530, AT3G17130, PIRL1, CDEF1, LHB1B1, GUN4, AT2G26690,
AT3G54500, EXL2, CRK21, AT5G27560, CYS1, AT5G24570, AT1G48100, AT1G64890, AT3G55760, PYL4, AT3G56080, IAA7, FIB, AT5G14920, AT2G43150, NHL12, EXPB1, HTA13, AT4G31140, AT5G16250, AT5G48490, AT3G11780, AT3G07310, ZFP4, AT1G30820,
UNE15, GSTF8, AT4G16500, FER1, DOF1, GLK2, PIP2E, BBX14, AT1G64500, AT5G59540, AT5G57785, PKS1, DIN11, AT3G57020, AT2G42750, GolS3, AT3G28550, EMB3143, AT1G80280, iqd32, AT2G27830, AT5G18600, AT3G51290, AT3G54400, ASA2,
AT1G09750, ASG5

Set: NELSON_35S-ATNF-YB1_UP
Up-regulated genes -35S::atNF-YB1 (TableS3 PubmedID:17923671)
Collection: Literature
